YKL075C (AAN1) is a cytosolic protein involved in BCAA metabolism
GO-CAM causal activity model. Organism: Saccharomyces cerevisiae S288C.
Gene products: AAN1

Activities:
1. activity of AAN1 [mutant phenotype: PMID 35577788]
   is causally upstream of or within branched-chain amino acid biosynthetic process [mutant phenotype: PMID 35577788]
Other statements:
- AAN1 (located in cytosol) [direct assay: PMID 35577788]